# FGF14
Organism: Homo sapiens
Identifier: Q92915
Protein name: Fibroblast growth factor 14

Regulation collected from pathway and interaction resources:
GSK3B (Glycogen synthase kinase-3 beta) activates FGF14 [REACH, SIGNOR, Sparser; PMID 28522250, 29642012, 32599005]
CSNK2A1 (Casein kinase II subunit alpha) activates FGF14 [PhosphoSite, SIGNOR, iPTMnet; PMID 26917740]
CSNK2A2 (Casein kinase II subunit alpha') activates FGF14 [SIGNOR; PMID 26917740]
CSNK2A3 (Casein kinase II subunit alpha 3) activates FGF14 [SIGNOR; PMID 26917740]
CSNK2B (Casein kinase II subunit beta) activates FGF14 [SIGNOR; PMID 26917740]
JAK2 (Tyrosine-protein kinase JAK2) activates FGF14 [SIGNOR; PMID 32599005]
Signalling regulators without a cited paper, each inhibits FGF14: MAPK1, MAPK3, SRC [Wang]
AR (Androgen receptor) regulates transcription of FGF14 [HTRIdb; PMID 20610535]
Small molecules without a cited paper, each acts on FGF14: 126941 [CancerDrugsDB]
Phosphorylation at Ser226 by GSK3B [REACH, SIGNOR, Sparser; PMID 28522250, 29642012, 32599005]
Phosphorylation at Ser228 by CSNK2A2 [SIGNOR; PMID 26917740]; CSNK2A1 [PhosphoSite, SIGNOR; PMID 26917740]; CSNK2B [SIGNOR; PMID 26917740]; CSNK2A3 [SIGNOR; PMID 26917740]
Phosphorylation at Ser230 by CSNK2A2 [SIGNOR; PMID 26917740]; CSNK2A1 [PhosphoSite, SIGNOR; PMID 26917740]; CSNK2B [SIGNOR; PMID 26917740]; CSNK2A3 [SIGNOR; PMID 26917740]

Intercellular roles and location: intracellular, ligand, secreted